# Integrin alphaMbeta2 signaling
KEGG network element N01976, Homo sapiens
Type: Reference

Definition:
(iC3b,FG,ICAM1/4) -> ITGAM+ITGB2 -> (Adaptor,FAK,Src)

Steps:
(1) (iC3b,FG,ICAM1/4) ((C3, (FGA, FGB, FGG), (ICAM1, ICAM4))) activates ITGAM+ITGB2.
(2) ITGAM+ITGB2 activates (Adaptor,FAK,Src) ((((FLNA, FLNB), (TLN1, TLN2), (ACTN4, ACTN1), PXN, VCL, (FERMT1, FERMT2, FERMT3), (PARVA, PARVB, PARVG), (LIMS1, LIMS2)), PTK2, SRC)).

Genes:
- C3; complement C3 (GeneID 718)
- FGA; fibrinogen alpha chain (GeneID 2243)
- FGB; fibrinogen beta chain (GeneID 2244)
- FGG; fibrinogen gamma chain (GeneID 2266)
- ICAM1; intercellular adhesion molecule 1 (GeneID 3383)
- ICAM4; intercellular adhesion molecule 4 (Landsteiner-Wiener blood group) (GeneID 3386)
- ITGAM; integrin subunit alpha M (GeneID 3684)
- ITGB2; integrin subunit beta 2 (GeneID 3689)
- FLNA; filamin A (GeneID 2316)
- FLNB; filamin B (GeneID 2317)
- TLN1; talin 1 (GeneID 7094)
- TLN2; talin 2 (GeneID 83660)
- ACTN4; actinin alpha 4 (GeneID 81)
- ACTN1; actinin alpha 1 (GeneID 87)
- PXN; paxillin (GeneID 5829)
- VCL; vinculin (GeneID 7414)
- FERMT1; FERM domain containing kindlin 1 (GeneID 55612)
- FERMT2; FERM domain containing kindlin 2 (GeneID 10979)
- FERMT3; FERM domain containing kindlin 3 (GeneID 83706)
- PARVA; parvin alpha (GeneID 55742)
- PARVB; parvin beta (GeneID 29780)
- PARVG; parvin gamma (GeneID 64098)
- LIMS1; LIM zinc finger domain containing 1 (GeneID 3987)
- LIMS2; LIM zinc finger domain containing 2 (GeneID 55679)
- PTK2; protein tyrosine kinase 2 (GeneID 5747)
- SRC; SRC proto-oncogene, non-receptor tyrosine kinase (GeneID 6714)

Network maps:
- Integrin signaling (nt06548)

Pathways:
- Integrin signaling (map04518)

References:
- Goodman SL and Picard M. Integrins as therapeutic targets. Trends Pharmacol Sci 33:405-12 (2012) doi:10.1016/j.tips.2012.04.002
- Takada Y et al. The integrins. Genome Biol 8:215 (2007) doi:10.1186/gb-2007-8-5-215
- Pang X et al. Targeting integrin pathways: mechanisms and advances in therapy. Signal Transduct Target Ther 8:1 (2023) doi:10.1038/s41392-022-01259-6
